# Ofloxacin
KEGG compound C07321

## Properties
  Formula: C18H20FN3O4
  Exact mass: 361.1438
  Mol weight: 361.37

## Comment
  Same as: D00453

## Cross-references
  CAS: 82419-36-1
  PubChem: 9529
  ChEBI: 7731
  NIKKAJI: J244.886F
